Reaction: formononetin 7-O-glucoside-6''-O-malonate = ononin
Not balanced or not checked.
Compounds:
- formononetin 7-O-glucoside-6''-O-malonate (MNXM1371848; chebi:80389), C25H24O12, charge 0, SMILES COC1=CC=C(C2=COC3=CC(O[C@@H]4O[C@H](COC(=O)CC(=O)O)[C@@H](O)[C@H](O)[C@H]4O)=CC=C3C2=O)C=C1
- ononin (MNXM733814; chebi:7775), C22H22O9, charge 0, SMILES COC1=CC=C(C2=COC3=CC(O[C@@H]4O[C@H](CO)[C@@H](O)[C@H](O)[C@H]4O)=CC=C3C2=O)C=C1

The same reaction in each source database:
- KEGG: Formononetin 7-O-(6-O-malonyl-beta-D-glucoside) <=> Ononin
- ModelSEED: Formononetin 7-O-glucoside-6''-O-malonate = Ononin

Names: R07732

Source identifiers: KEGG R07732, ModelSEED rxn07546
MetaNetX MNXR111325
